# The Nanosecond/Microsecond Pulse-induced Pore/Electrofusion (NMiP) Family (TC 1.O.4)

Transporter Classification Database family. Class 1: Channels/Pores; subclass 1.O: .

The Nanosecond/Microsecond Pulse-induced Pore/Electrofusion (NMiP) Family

Microsecond pulsed electric fields are widely used in cell electroporation (see TC Families 1.O.1 and 2) and electrofusion, but it has been difficult to fuse cells with different sizes because the effect of electroporation, based on microsecond pulses alone, is dependent on cell sizes. Pores induced by short nanosecond pulses are small (0.9 nm), but the pores are easier to recover. Li et al. 2018 used a method to influence the distribution, radius and density of the pores, cell electrofusion, based on nanosecond/microsecond pulses. Two contact cells of different sizes are treated with different pulsed electric fields: two 100-ns, 10-kV/cm pulses, two 10-mμs, 1-kV/cm pulses, a 100-ns, 10-kV/cm pulse, and a 10-mμs, 1-kV/cm pulse. Advantages included: the pore radius is large (~70 nm) and the density is high in the cell junction area. In the non-contact area of the cell membrane, the pores are small (1-10 nm) and sparse (Li et al. 2018).

As noted above, nanosecond (or microsecond), high intensity electric pulses create nanopores in the cell membrane. The pore formation energy can be probed by taking account of the strain energy based on the continuum model (Qiu et al. 2018). Maxwell stress, acting on the cell membrane, is included in the 3D model calculation as well as the effect of membrane curvature. In addition, comparisons between cylindrical and toroidal pores can be made to explore the difference of strain energy and force over the pores at a range of radii. Through the analyses, the transmembrane potential was kept constant in order to obtain a transient response when the electric pulse is of ultrashort duration. The pore-evolving process is rapid. Under the same circumstances, toroidal pores have higher strain energy than cylindrical pores due to the surface area and volume of the pore shape (Qiu et al. 2018).